Viper Venoms
Homo sapiens, Comparative Toxicogenomics Database, MeSH D014757

Viper Venoms results in increased expression of protein:
- BAX, TNFRSF10B, TNFRSF25 (PMID 25417048)
- CASP7 (PMID 27613483)

Viper Venoms results in increased cleavage of protein:
- CASP3, CASP8, CASP9 (PMID 25417048)
- PARP1 (PMID 27613483)

Viper Venoms results in increased expression of mRNA:
- IL1B, PTGS2, TNF (PMID 28608598)
- CASP7 (PMID 27613483)

Viper Venoms results in decreased expression of protein:
- BCL2, BIRC2, XIAP (PMID 25417048)

Viper Venoms results in increased activity of protein:
- F10, F2 (PMID 33412251)

Viper Venoms affects the localization of protein:
- NFKB1, RELA (PMID 25417048)

Viper Venoms results in decreased expression of mRNA:
- BCL2 (PMID 27613483)

Viper Venoms results in increased degradation of protein:
- FN1 (PMID 32830399)

Viper Venoms results in decreased phosphorylation of protein:
- NFKBIA (PMID 25417048)

Viper Venoms results in increased susceptibility to protein:
- TNFSF10 (PMID 25417048)

Interactions in context:
- Viper Venoms results in increased expression of and affects the localization of CDKN1A protein (PMID 27613483)
- Viper Venoms binds to and results in decreased activity of F10 protein modified form (PMID 30239061)
- Catechin inhibits the reaction [Viper Venoms results in increased degradation of FN1 protein] (PMID 32830399)
- oxophenylarsine promotes the reaction [Viper Venoms affects the localization of NFKB1 protein] (PMID 25417048)
- Viper Venoms promotes the reaction [oxophenylarsine affects the localization of NFKB1 protein] (PMID 25417048)
- oxophenylarsine promotes the reaction [Viper Venoms results in decreased phosphorylation of NFKBIA protein] (PMID 25417048)
- Viper Venoms promotes the reaction [oxophenylarsine results in decreased phosphorylation of NFKBIA protein] (PMID 25417048)
- oxophenylarsine promotes the reaction [Viper Venoms affects the localization of RELA protein] (PMID 25417048)
- Viper Venoms promotes the reaction [oxophenylarsine affects the localization of RELA protein] (PMID 25417048)
- oxophenylarsine promotes the reaction [Viper Venoms results in increased expression of TNFRSF10B protein] (PMID 25417048)
- TNFSF10 protein promotes the reaction [Viper Venoms results in increased expression of TNFRSF10B protein] (PMID 25417048)
- Viper Venoms promotes the reaction [oxophenylarsine results in increased expression of TNFRSF10B protein] (PMID 25417048)
- oxophenylarsine promotes the reaction [Viper Venoms results in increased expression of TNFRSF25 protein] (PMID 25417048)
- Viper Venoms promotes the reaction [oxophenylarsine results in increased expression of TNFRSF25 protein] (PMID 25417048)
- Viper Venoms results in increased expression of and affects the localization of TP53 protein (PMID 27613483)

Effects on cell and tissue processes:
- Viper Venoms results in increased apoptotic process, in Cervix Uteri, Cell Line, Tumor (PMID 25417048)
- Viper Venoms results in increased apoptotic process, in MCF-7 Cells (PMID 27613483)
- marimastat inhibits the reaction [Viper Venoms results in increased blood coagulation], in Plasma (PMID 33412251)
- prinomastat inhibits the reaction [Viper Venoms results in increased blood coagulation], in Plasma (PMID 33412251)
- [varespladib co-treated with marimastat] inhibits the reaction [Viper Venoms results in increased blood coagulation], in Plasma (PMID 33412251)
- [Viper Venoms co-treated with Catechin] affects blood coagulation, in Blood (PMID 32830399)
- Viper Venoms results in decreased blood coagulation, in Blood (PMID 30239061)
- Viper Venoms results in increased blood coagulation, in Plasma (PMID 33412251)
- oxophenylarsine promotes the reaction [Viper Venoms results in decreased cell population proliferation], in Cervix Uteri, Cell Line, Tumor (PMID 25417048)
- TNFRSF10B mutant form inhibits the reaction [Viper Venoms results in decreased cell population proliferation], in Cervix Uteri, Cell Line, Tumor (PMID 25417048)
- TNFRSF25 mutant form inhibits the reaction [Viper Venoms results in decreased cell population proliferation], in Cervix Uteri, Cell Line, Tumor (PMID 25417048)
- TNFSF10 protein promotes the reaction [Viper Venoms results in decreased cell population proliferation], in MCF-7 Cells (PMID 25417048)
- TNFSF10 protein promotes the reaction [Viper Venoms results in decreased cell population proliferation], in Lung, Cell Line, Tumor (PMID 25417048)
- Viper Venoms promotes the reaction [oxophenylarsine results in decreased cell population proliferation], in Cervix Uteri, Cell Line, Tumor (PMID 25417048)
- Viper Venoms results in decreased cell population proliferation, in MCF-7 Cells (PMID 25417048, 27613483)
- Viper Venoms results in decreased cell population proliferation, in Cervix Uteri, Tumor Cells, Cultured (PMID 25417048)
- Viper Venoms results in decreased cell population proliferation, in Cervix Uteri, Cell Line, Tumor (PMID 25417048)
- Viper Venoms results in decreased cell population proliferation, in Brain, Cell Line, Tumor (PMID 27613483)
- Viper Venoms results in decreased cell population proliferation, in HeLa Cells (PMID 27613483)
- Catechin inhibits the reaction [Viper Venoms results in increased cytolysis], in Blood (PMID 32830399)
- Viper Venoms results in increased cytolysis, in Blood (PMID 32830399)
- Viper Venoms results in decreased glutathione biosynthetic process, in MCF-7 Cells (PMID 27613483)
- Viper Venoms results in increased negative regulation of platelet aggregation, in Plasma (PMID 30239061)
- Catechin inhibits the reaction [Viper Venoms results in increased phospholipase A2 activity], in Blood (PMID 32830399)
- Viper Venoms results in increased phospholipase A2 activity, in Blood (PMID 32830399)
- Viper Venoms inhibits the reaction [Adenosine Diphosphate results in increased positive regulation of platelet aggregation], in Plasma (PMID 30239061)
- Viper Venoms inhibits the reaction [Arachidonic Acid results in increased positive regulation of platelet aggregation], in Plasma (PMID 30239061)
- Viper Venoms results in increased reactive oxygen species biosynthetic process, in MCF-7 Cells (PMID 27613483)
- Viper Venoms affects regulation of mitochondrial membrane potential, in MCF-7 Cells (PMID 27613483)
- Catechin inhibits the reaction [Viper Venoms results in increased serine-type peptidase activity], in Blood (PMID 32830399)
- Viper Venoms results in increased serine-type peptidase activity, in Blood (PMID 32830399)
